NID2
Organism: Homo sapiens
Protein name: Nidogen-2

Receptors in cell-cell communication lists:
1. COL13A1 (Collagen alpha-1(XIII) chain): listed by Baccin 2019 (via LIANA), CellTalkDB, Cellinker (via LIANA), ConnectomeDB2025, EMBRACE (via LIANA), LRdb, NicheNet v2, OmniPath ligrecextra, Ramilowski 2015, connectomeDB2020, iTALK; secreted ligand; literature supported; PMID 11956183
2. A0A2R8YGI3: listed by OmniPath ligrecextra; PMID 11956183
3. LGR4 (Leucine-rich repeat-containing G protein-coupled receptor 4): listed by ConnectomeDB2025; PMID 36354004